Organism: Homo sapiens (Human)

Member: N-fatty-acyl-amino acid synthase/hydrolase PM20D1, gene PM20D1, UniProt Q6GTS8, EC 3.5.1.114, 3.5.1.14
  an N-acyl-L-amino acid + H2O <=> an L-alpha-amino acid + a carboxylate [RHEA:15565] PMID:27374330
  an N-acyl-aromatic L-alpha-amino acid + H2O <=> an aromatic L-alpha-amino acid + a carboxylate [RHEA:54184] PMID:27374330
  L-phenylalanine + (9Z)-octadecenoate <=> N-(9Z-octadecenoyl)-L-phenylalanine + H2O [RHEA:51300] PMID:27374330
  N-(9Z-octadecenoyl)-L-leucine + H2O <=> L-leucine + (9Z)-octadecenoate [RHEA:51360] PMID:27374330
  N-(5Z,8Z,11Z,14Z)-eicosatetraenoyl-glycine + H2O <=> (5Z,8Z,11Z,14Z)-eicosatetraenoate + glycine [RHEA:64108]
  N-hexadecanoyl-L-phenylalanine + H2O => hexadecanoate + L-phenylalanine [RHEA:64124]
  N-octadecanoyl-L-phenylalanine + H2O => octadecanoate + L-phenylalanine [RHEA:64128]
  N-(4Z,7Z,10Z,13Z,16Z,19Z-docosahexaenoyl)-L-phenylalanine + H2O => (4Z,7Z,10Z,13Z,16Z,19Z)-docosahexaenoate + L-phenylalanine [RHEA:64132]
  N-(9Z-octadecenoyl)-L-asparagine + H2O => L-asparagine + (9Z)-octadecenoate [RHEA:64136]
  N-(9Z-octadecenoyl)glycine + H2O => (9Z)-octadecenoate + glycine [RHEA:51316]
  N-(9Z-octadecenoyl)-L-lysine + H2O => L-lysine + (9Z)-octadecenoate [RHEA:64192]
  N-(9Z-octadecenoyl)-L-methionine + H2O => (9Z)-octadecenoate + L-methionine [RHEA:64144]
  N-(9Z-octadecenoyl)-L-serine + H2O => L-serine + (9Z)-octadecenoate [RHEA:51352]
  N-(9Z-octadecenoyl)-L-tryptophan + H2O => L-tryptophan + (9Z)-octadecenoate [RHEA:64176]
  N-(9Z-octadecenoyl)-L-tyrosine + H2O => L-tyrosine + (9Z)-octadecenoate [RHEA:64184]
  N-(9Z-octadecenoyl)-L-glutamine + H2O => L-glutamine + (9Z)-octadecenoate [RHEA:51356]
  N-(5Z,8Z,11Z,14Z-eicosatetraenoyl)-L-serine + H2O <=> (5Z,8Z,11Z,14Z)-eicosatetraenoate + L-serine [RHEA:64116]
  (5Z,8Z,11Z,14Z)-eicosatetraenoate + L-phenylalanine <=> N-(5Z,8Z,11Z,14Z-eicosatetraenoyl)-L-phenylalanine + H2O [RHEA:51312]
  Cofactors: Zn(2+)
  Regulation: Lipoproteins are powerful coactivators of PM20D1 activity in vitro and NAA biosynthesis in vivo.
  Location: Secreted
  Function: Secreted enzyme that regulates the endogenous N-fatty acyl amino acid (NAAs) tissue and circulating levels by functioning as a bidirectional NAA synthase/hydrolase (PubMed:27374330). It condenses free fatty acids and free amino acids to generate NAAs and bidirectionally catalyzes the reverse hydrolysis reaction (PubMed:27374330). Some of these NAAs stimulate oxidative metabolism via mitochondrial uncoupling, increasing energy expenditure in a UPC1-independent manner. Thereby, this secreted protein may indirectly regulate whole body energy expenditure. PM20D1 circulates in tight association with both low- and high-density (LDL and HDL,respectively) lipoprotein particles (By similarity).
  Evidence for the pathway: experimental (PMID:27374330)

Pathway: Energy metabolism in Homo sapiens (Human).
